A drug group

## Class
Neuropsychiatric agent
DG01568  MAO inhibitor
DG01512  Monoamine oxidase B inhibitor
DG01967  Antiparkinson agent
Metabolizing enzyme substrate
DG01633  CYP3A/CYP3A4 substrate
DG02913  CYP3A4 substrate
DG02917  MAO substrate
DG03178  MAOA substrate

The drug group described above: Safinamide
KEGG drug group DG01260

## Members
D10158  Safinamide (USAN/INN)
D10191  Safinamide mesylate (USAN); Safinamide mesilate (JAN)  <JP/US>

## Comment
ATC code: N04BD03
